Organism: Pseudomonas aeruginosa PAO1
Location: Cytoplasmic Membrane
General function: proteolysis
Specific function: peptidase activity, serine-type endopeptidase activity

Protein: probable protease SohB (PA1832); also called sohB